TGFBRAP1 (transforming growth factor, beta receptor associated protein 1)
Signalling relations curated in SPIKE. Organism: Homo sapiens.

Interacts with: ACVR1B (IP) [PMID 16189514]; UVRAG (IP) [PMID 20562859]; BMPR1A (IP) [PMID 16189514]; SMAD4 (IP) [PMID 16189514]